Classification of metabolic reactions
Three-dimensional Structural View of the Central Metabolic Network of Thermotoga maritima. Ying Zhang, et al. Science. ;325(5947):1544-1549. PMC2833182, F2

Classification of metabolic reactions. (A) Examples of Similar (S), Connected (C), and Unrelated (U) reactions from the Arginine and Lysine biosynthesis pathways. ArgB and LysC share a co-substrate (ATP) that undergoes the same transformation (to ADP + Pi). Similarly, ArgC and Asd transform NADPH to NADP+. By these criteria, both pairs are classified as Similar (S). At the same time, reaction pairs ArgB/ArgC and LysC/Asd are adjacent in the pathway, since the product of the first reaction is the substrate for the next. These reaction pairs are classified as Connected (C). All other pairs of reactions (ArgB/Asd, ArgC/LysC) are classified as Unrelated (U). In this example, only the enzymes classified as similar (ArgB/LysC and ArgC/Asd) have the same fold. (B) Detailed information on the enzymes in subpanel A. (C) Bars representing the relative number of pairs with the same fold in each category of reactions.
